Cytochrome P450 2E1 (gene CYP2E1, UniProt O18963, BMDBP00062)

Organism: Bos taurus
Type: enzyme
EC: 1.14.14.1, 1.14.13.n7
General function: Secondary metabolites biosynthesis, transport and catabolism
Specific function: Metabolizes several precarcinogens, drugs, and solvents to reactive metabolites.

Reactions
Arachidonic acid + Oxygen => 14,15-epoxy-5,8,11-eicosatrienoic acid + Water
Arachidonic acid + Oxygen => 11,12-Epoxyeicosatrienoic acid + Water
Arachidonic acid + Oxygen => 8,9-Epoxyeicosatrienoic acid + Water
Arachidonic acid + Oxygen => 5,6-Epoxy-8,11,14-eicosatrienoic acid + Water
Retinoic acid => all-trans-5,6-Epoxyretinoic acid

Associated metabolites
NADP; NADPH; Iron; 4-Nitrophenol; 4-Nitrocatechol; Heme